Curated chemical-gene interactions, Comparative Toxicogenomics Database
Organism: organism not stated

The compound results in decreased activity of protein:
- CYP2C19, CYP2C9 (PMID 16556082)
- CYP3A4, CYP3A5 (PMID 12013365)

Compound: Voriconazole (MeSH D065819)
